Reactions of EC class 4.6.1 outside named pathways (BKMS-react)

1. an [RNA] containing cytidine + H2O = an [RNA]-3'-cytidine-3'-phosphate + a 5'-hydroxy-ribonucleotide-3'-[RNA]
   enzyme: pancreatic ribonuclease (EC 4.6.1.18)
   note: natural substrates, generic, nucleotide
   ids: MetaCyc RXN-19932; BRENDA BR15932
2. 1-phosphatidyl-1D-myo-inositol = 1D-myo-inositol 1,2-cyclic phosphate + 1,2-diacyl-sn-glycerol
   enzyme: phosphatidylinositol diacylglycerol-lyase (EC 4.6.1.13)
   note: natural substrates, generic
   ids: KEGG R03364; MetaCyc 3.1.4.10-RXN; BRENDA BR29126,BS186648
3. FAD = AMP + riboflavin cyclic-4',5'-phosphate
   enzyme: FAD-AMP lyase (cyclizing) (EC 4.6.1.15)
   note: natural substrates
   ids: KEGG R07636; MetaCyc RXN-11695; BRENDA BR40593
4. 6-(alpha-D-glucosaminyl)-1-phosphatidyl-1D-myo-inositol = 6-(alpha-D-glucosaminyl)-1D-myo-inositol 1,2-cyclic phosphate + 1,2-diacyl-sn-glycerol
   enzyme: glycosylphosphatidylinositol diacylglycerol-lyase (EC 4.6.1.14)
   note: natural substrates, generic
   ids: KEGG R07635; MetaCyc 3.1.4.47-RXN; BRENDA BR48366
5. CTP = 3',5'-cyclic CMP + diphosphate
   enzyme: cytidylate cyclase (EC 4.6.1.6)
   note: natural substrates
   ids: KEGG R00574; MetaCyc CYTIDYLATE-CYCLASE-RXN; BRENDA BR48367
6. 2 GTP = 2 diphosphate + cyclic di-3',5'-guanylate
   enzyme: adenylate cyclase (EC 4.6.1.1)
   note: Response regulator pleD; natural substrates
   ids: KEGG R08057; MetaCyc RXN0-5359; SABIO-RK 15265; BRENDA BR48863
7. an [RNA] containing cytidine = an [RNA]-3'-cytidine-2',3'-cyclophosphate + a 5'-hydroxy-ribonucleotide-3'-[RNA]
   enzyme: pancreatic ribonuclease (EC 4.6.1.18)
   note: natural substrates, generic, nucleotide
   ids: MetaCyc RXN-19934; BRENDA BR52598
8. H2O + RNA terminal-2',3'-cyclic-phosphate <=> RNA 3'-terminal-phosphate
   enzyme: pancreatic ribonuclease (EC 4.6.1.18)
   note: natural substrates
   ids: MetaCyc RXN-17911,RXN-19927,RXN-19931,RXN-19935,RXN-19937; SABIO-RK 12223; BRENDA BR52599,BR52602
9. an [RNA] containing uridine + H2O = an [RNA]-3'-uridine-3'-phosphate + a 5'-hydroxy-ribonucleotide-3'-[RNA]
   enzyme: pancreatic ribonuclease (EC 4.6.1.18)
   note: natural substrates, generic, nucleotide
   ids: MetaCyc RXN-19933; BRENDA BR52600
10. an [RNA] containing uridine = an [RNA]-3'-uridine-2',3'-cyclophosphate + a 5'-hydroxy-ribonucleotide-3'-[RNA]
   enzyme: pancreatic ribonuclease (EC 4.6.1.18)
   note: natural substrates, generic, nucleotide
   ids: MetaCyc RXN-19936; BRENDA BR52601
11. D-myo-inositol 1,2-cyclic phosphate + H2O = 1D-myo-inositol 1-phosphate + H+
   enzyme: phosphatidylinositol diacylglycerol-lyase (EC 4.6.1.13)
   note: natural substrates
   ids: KEGG R03333; MetaCyc 3.1.4.36-RXN; SABIO-RK 3143; BRENDA BS423266
12. nucleoside 2',3'-cyclic phosphate + H2O = nucleoside 3'-phosphate
   enzyme: pancreatic ribonuclease (EC 4.6.1.18)
   note: natural substrates, nucleotide
   ids: KEGG R03423; BRENDA BR15955
13. UTP = 3',5'-cyclic UMP + diphosphate
   enzyme: uridylate cyclase (EC 4.6.1.26)
   note: natural substrates
   ids: MetaCyc RXN-23001; BRENDA BR53479
14. Variant-surface-glycoprotein 1,2-dimyristyl-sn-phosphatidylinositol <=> Soluble variant-surface-glycoprotein + 1,2-Dimyristyl-sn-glycerol
   enzyme: glycosylphosphatidylinositol diacylglycerol-lyase (EC 4.6.1.14)
   note: natural substrates, protein
   ids: KEGG R04459
15. [28S-rRNA] containing guanosine-adenosine pair + H2O = [28S-rRNA]-3'-adenosine-3'-phosphate + 5'-hydroxy-guanosine-3'-[28S-rRNA] + H+
   enzyme: ribotoxin (EC 4.6.1.23)
   note: natural substrates, generic, nucleotide
   ids: MetaCyc 3.1.27.10-RXN
16. [RNA] containing guanosine + H2O = [RNA]-3'-guanosine-3'-phosphate + 5'-hydroxy-ribonucleotide-3'-[RNA] + H+
   enzyme: ribonuclease U2 (EC 4.6.1.20); ribonuclease T1 (EC 4.6.1.24)
   note: natural substrates, generic, nucleotide
   ids: MetaCyc 3.1.27.3-RXN
17. ribonucleate + H2O = [RNA]-3'-ribonucleoside-3'-phosphate + 5'-hydroxy-ribonucleotide-3'-[RNA] + H+
   enzyme: ribonuclease T2 (EC 4.6.1.19)
   note: natural substrates, nucleotide
   ids: MetaCyc 3.1.27.5-RXN
18. mRNA + H2O = mRNA fragment
   enzyme: Enterobacter ribonuclease (EC 4.6.1.21)
   note: natural substrates, nucleotide, protein
   ids: MetaCyc 3.1.27.6-RXN
19. ribonucleate = [RNA]-3'-ribonucleoside-2,3'-cyclophosphate + 5'-hydroxy-ribonucleotide-3'-[RNA]
   enzyme: Bacillus subtilis ribonuclease (EC 4.6.1.22)
   note: natural substrates, nucleotide
   ids: MetaCyc RXN-19924
20. [RNA] containing adenosine + H2O = [RNA]-3'-adenosine-3'-phosphate + 5'-hydroxy-ribonucleotide-3'-[RNA] + H+
   enzyme: ribonuclease U2 (EC 4.6.1.20)
   note: natural substrates, generic, nucleotide
   ids: MetaCyc RXN-19928
21. [RNA] containing cytidine-adenosine pair + H2O = [RNA]-3'-cytidine-3'-phosphate + 5'-hydroxy-adenosine-3'-[RNA] + H+
   enzyme: Enterobacter ribonuclease (EC 4.6.1.21)
   note: natural substrates, generic
   ids: MetaCyc RXN-19938
22. [pre-mRNA] containing guanosine-adenosine pair + H2O = [pre-mRNA]-3'-adenosine-3'-phosphate + 5'-hydroxy-guanosine-3'-[pre-mRNA] + H+
   enzyme: bacteriophage T4 restriction endoribonuclease RegB (EC 4.6.1.25)
   note: natural substrates, generic, nucleotide
   ids: MetaCyc RXN-20036
23. 23S rRNA + H2O = rRNA fragment
   enzyme: Enterobacter ribonuclease (EC 4.6.1.21)
   note: natural substrates, nucleotide, protein
   ids: MetaCyc RXN0-6526
24. single-stranded RNA + H2O = rRNA fragment
   enzyme: Enterobacter ribonuclease (EC 4.6.1.21)
   note: natural substrates, nucleotide, protein
   ids: MetaCyc RXN0-6527
25. ribonucleic acid + H2O = 3'-phosphomononucleotides
   enzyme: ribonuclease T2 (EC 4.6.1.19)
   note: natural substrates, nucleotide
   ids: BRENDA BS93002
26. RNA + H2O = 3'-phosphomononucleotides + 3'-phosphooligonucleotides
   enzyme: pancreatic ribonuclease (EC 4.6.1.18)
   note: natural substrates, generic, nucleotide
   ids: BRENDA BS93157
27. tRNA precursor = a 3'-half-tRNA molecule with a 5'-OH end + a 5'-half-tRNA molecule with a 2',3'-cyclic phosphate end + an intron with a 2',3'-cyclic phosphate and a 5'-hydroxyl terminus
   enzyme: tRNA-intron lyase (EC 4.6.1.16)
   note: natural substrates, generic, nucleotide
   ids: BRENDA BS360866
28. pretRNA = a 3'-half-tRNA molecule with a 5'-OH end + a 5'-half-tRNA molecule with a 2',3'-cyclic phosphate end + an intron with a 2',3'-cyclic phosphate and a 5'-hydroxyl terminus
   enzyme: tRNA-intron lyase (EC 4.6.1.16)
   note: natural substrates, generic, nucleotide
   ids: BRENDA BR48153
29. tRNA + H2O = tRNA containing 5'hydroxy and 2',3'-cyclic phosphate termini
   enzyme: tRNA-intron lyase (EC 4.6.1.16)
   note: natural substrates, generic, nucleotide
   ids: BRENDA BS402957
30. pre-tRNA + H2O = tRNA containing 5'hydroxy and 2',3'-cyclic phosphate termini
   enzyme: tRNA-intron lyase (EC 4.6.1.16)
   note: natural substrates, generic, nucleotide
   ids: BRENDA BS402856
31. RNA + H2O = nucleoside 3'-phosphates and 3'-phosphooligonucleotides and 2',3'-cyclic phosphates
   enzyme: Enterobacter ribonuclease (EC 4.6.1.21)
   note: natural substrates, generic, nucleotide
   ids: BRENDA BS93174
32. RNA + H2O = 2',3'-cyclic nucleotides
   enzyme: Bacillus subtilis ribonuclease (EC 4.6.1.22)
   note: natural substrates, generic, nucleotide
   ids: BRENDA BS93156
33. RNA = a 5'-hydroxy-ribonucleotide + n nucleoside-2',3'-cyclophosphates
   enzyme: Bacillus subtilis ribonuclease (EC 4.6.1.22)
   note: natural substrates, generic
   ids: BRENDA BR15931
34. RNA = an [RNA fragment]-3'-nucleoside-2',3'-cyclophosphate + a 5'-hydroxy-ribonucleotide-3'-[RNA fragment]
   enzyme: ribonuclease T2 (EC 4.6.1.19)
   note: natural substrates, generic
   ids: BRENDA BR52603
35. RNA + H2O = an [RNA fragment]-3'-nucleoside-3'-phosphate + a 5'-hydroxy-ribonucleotide-3'-[RNA fragment]
   enzyme: ribonuclease T2 (EC 4.6.1.19)
   note: natural substrates, generic
   ids: BRENDA BR15930
36. an [RNA fragment]-3'-adenosine-2',3'-cyclophosphate + H2O = an [RNA fragment]-3'-adenosine -3'-phosphate
   enzyme: ribonuclease U2 (EC 4.6.1.20); ribotoxin (EC 4.6.1.23)
   note: natural substrates, generic
   ids: BRENDA BR52606
37. an [RNA fragment]-3'-cytidine-2',3'-cyclophosphate + H2O = an [RNA fragment]-3'-cytidine-3'-phosphate
   enzyme: Enterobacter ribonuclease (EC 4.6.1.21)
   note: natural substrates, generic
   ids: BRENDA BR52611
38. an [RNA fragment]-3'-guanosine-2',3'-cyclophosphate + H2O = an [RNA fragment]-3'- guanosine-3'-phosphate
   enzyme: ribonuclease U2 (EC 4.6.1.20)
   note: natural substrates, generic
   ids: BRENDA BR52609
39. an [RNA fragment]-3'-nucleoside-2',3'-cyclophosphate + H2O = an [RNA fragment]-3'-nucleoside-3'-phosphate
   enzyme: ribonuclease T2 (EC 4.6.1.19)
   note: natural substrates, generic
   ids: BRENDA BR52604
40. RNA containing adenosine-cytidine = an [RNA fragment]-3'-cytidine-2',3'-cyclophosphate + a 5'-a hydroxy-adenosine -3'-[RNA fragment]
   enzyme: Enterobacter ribonuclease (EC 4.6.1.21)
   note: natural substrates, generic
   ids: BRENDA BR52610
41. RNA containing adenosine-cytidine + H2O = an [RNA fragment]-3'-cytidine-3'-phosphate + a 5'-a hydroxy-adenosine -3'-[RNA fragment]
   enzyme: Enterobacter ribonuclease (EC 4.6.1.21)
   note: natural substrates, generic
   ids: BRENDA BR15933
42. [RNA] containing adenosine = an [RNA fragment]-3'-adenosine-2',3'-cyclophosphate + a 5'-hydroxy-ribonucleotide-3'-[RNA fragment]
   enzyme: ribonuclease U2 (EC 4.6.1.20)
   note: natural substrates, generic
   ids: BRENDA BR52605
43. [RNA] containing adenosine + H2O = an [RNA fragment]-3'-adenosine-3'-phosphate + a 5'-hydroxy-ribonucleotide-3'-[RNA fragment]
   enzyme: ribonuclease U2 (EC 4.6.1.20)
   note: natural substrates, generic
   ids: BRENDA BR2540
44. [RNA] containing guanosine = an [RNA fragment]-3'-guanosine-2',3'-cyclophosphate + a 5'-hydroxy-ribonucleotide-3'-[RNA fragment]
   enzyme: ribonuclease U2 (EC 4.6.1.20)
   note: natural substrates, generic
   ids: BRENDA BR52608
45. [RNA] containing guanosine + H2O = an [RNA fragment]-3'-guanosine-3'-phosphate + a 5'-hydroxy-ribonucleotide-3'-[RNA fragment]
   enzyme: ribonuclease U2 (EC 4.6.1.20); ribonuclease T1 (EC 4.6.1.24)
   note: natural substrates, generic
   ids: BRENDA BR2539
46. [RNA] containing guanosine = [RNA fragment]-3'-guanosine-2',3'-cyclophosphate + a 5'-hydroxy-ribonucleotide-3'-[RNA fragment]
   enzyme: ribonuclease T1 (EC 4.6.1.24)
   note: natural substrates, generic
   ids: BRENDA BR53015
47. a 28S rRNA containing guanosine-adenosine pair = an [RNA fragment]-3'-adenosine-2',3'-cyclophosphate + a 5'-hydroxy-guanosine-3'-[RNA fragment]
   enzyme: ribotoxin (EC 4.6.1.23)
   note: natural substrates, generic
   ids: BRENDA BR52903
48. a 28S rRNA containing guanosine-adenosine pair + H2O = an [RNA fragment]-3'-adenosine-3'-phosphate + a 5'-hydroxy-guanosine-3'-[RNA fragment]
   enzyme: ribotoxin (EC 4.6.1.23)
   note: natural substrates, generic
   ids: BRENDA BR48152
49. a [pre-mRNA fragment]- adenosine-2',3'-cyclophosphate + H2O = a [pre-mRNAfragment]-3'-adenosine-3'-phosphate
   enzyme: bacteriophage T4 restriction endoribonuclease RegB (EC 4.6.1.25)
   note: natural substrates, generic
   ids: BRENDA BR53041
50. a [pre-mRNA]-containing guanosine-adenosine + H2O = a 5' hydroxy-guanosine-[pre-mRNA fragment] + a [pre-mRNA fragment]-3'-adenosine-3'-phosphate
   enzyme: bacteriophage T4 restriction endoribonuclease RegB (EC 4.6.1.25)
   note: natural substrates, generic
   ids: BRENDA BR53039
51. a [pre-mRNA]-containing guanosine-adenosine + H2O = a 5' hydroxy-guanosine-[pre-mRNA fragment] + a [pre-mRNA fragment]-adenosine-2',3'-cyclophosphate
   enzyme: bacteriophage T4 restriction endoribonuclease RegB (EC 4.6.1.25)
   note: natural substrates, generic
   ids: BRENDA BR53040
52. [RNA fragment]-3'-guanosine-2',3'-cyclophosphate + H2O = [RNA fragment]-3'-guanosine-3'-phosphate
   enzyme: ribonuclease T1 (EC 4.6.1.24)
   note: natural substrates, generic
   ids: BRENDA BR53016